HOG pathway architecture in Saccharomyces cerevisiae
Stress-Activated Protein Kinases in Human Fungal Pathogens. Alison M. Day, et al. Front Cell Infect Microbiol. 2019;9:261. PMC6652806, F1

HOG pathway architecture in Saccharomyces cerevisiae. The two signaling branches that converge to regulate Hog1p, and the major downstream responses, are shown.

Candidate Homo sapiens genes, from OCR of the figure and alias matching: MAPKAP1, BUB1B, CDC42, STK24
